Left side:
- long chain 1,2-diacyl-3-O-beta-D-galactosyl-sn-glycerol [3-(β-D-galactosyl)-1,2-bis(long-chain acyl)-sn-glycerol]: CHEBI:90477; formula C11H16O10R2, charge 0; SMILES *C(=O)OC[C@H](CO[C@@H]1O[C@H](CO)[C@H](O)[C@H](O)[C@H]1O)OC(*)=O
- H2O [water]: CHEBI:15377; formula H2O, charge 0; SMILES O
Right side:
- long chain acyl-3-O-beta-D-galactosyl-sn-glycerol [3-(β-D-galactosyl)mono(long-chain acyl)-sn-glycerol]: CHEBI:90770; formula C10H17O9R, charge 0; SMILES [1*]OC[C@H](CO[C@@H]1O[C@H](CO)[C@H](O)[C@H](O)[C@H]1O)O[2*]
- a fatty acid [fatty acid anion]: CHEBI:28868; formula CO2R, charge -1; SMILES *C(=O)[O-]
- H(+) [hydron]: CHEBI:15378; formula H, charge 1; SMILES [H+]
Reaction SMILES (left to right): *C(=O)OC[C@H](CO[C@@H]1O[C@H](CO)[C@H](O)[C@H](O)[C@H]1O)OC(*)=O.[H]O[H]>>[1*]OC[C@H](CO[C@@H]1O[C@H](CO)[C@H](O)[C@H](O)[C@H]1O)O[2*].*C(=O)[O-].[H+]
Status: approved, chemically balanced.

Enzymes curated in Swiss-Prot (7 proteins, 7 organisms):
- Cavia porcellus (Guinea pig): PNLIPRP2, Pancreatic lipase-related protein 2 (P81139; physiological direction left-to-right; experimental; PMID:20083229, PMID:8939760)
- Bos taurus (Bovine): PNLIPRP2, Pancreatic lipase-related protein 2 (A5PK46; physiological direction left-to-right; by similarity)
- Homo sapiens (Human): PNLIPRP2, Pancreatic lipase-related protein 2 (P54317; physiological direction left-to-right; curator inference; PMID:18702514)
- Mus musculus (Mouse): Pnliprp2, Pancreatic lipase-related protein 2 (P17892; physiological direction left-to-right; by similarity)
- Myocastor coypus (Coypu) (Mus coypus): PNLIPRP2, Pancreatic lipase-related protein 2 (Q64424; physiological direction left-to-right; by similarity)
- Rattus norvegicus (Rat): Pnliprp2, Pancreatic lipase-related protein 2 (P54318; physiological direction left-to-right; by similarity)
- Sus scrofa (Pig): PNLIPRP2, Pancreatic lipase-related protein 2 (D7EZN2; physiological direction left-to-right; by similarity)

Literature: PMID:20083229

These participants make up RHEA:48700: long chain 1,2-diacyl-3-O-beta-D-galactosyl-sn-glycerol + H2O = long chain acyl-3-O-beta-D-galactosyl-sn-glycerol + a fatty acid + H(+)
Specific form of: a 1,2-diacyl-3-O-(beta-D-galactosyl)-sn-glycerol + H2O = an acyl-3-O-(beta-D-galactosyl)-sn-glycerol + a fatty acid + H(+) (RHEA:57084)
